Pathway figure: Disutility of stress testing in low-risk HEART Pathway patients
Paper: The disutility of stress testing in low-risk HEART Pathway patients. Nicklaus P. Ashburn, et al. Am J Emerg Med. ;45:227-232. PMC8962568, F1

Caption: The HEART Pathway algorithm. ECG – electrocardiogram, CAD – coronary artery disease, STEMI – ST-segment elevation myocardial infarction, HEAR score – History, ECG, Age, Risk factor score.
